Pathway figure: MicroRNAs targeting TGFB signalling underlie the regulatory T cell defect in multiple sclerosis
Paper: PMC4892757
Automatic matches of the figure's words to Homo sapiens gene names (unchecked): TGFBR1, TGFBR2, SMAD2, SMAD7, SMAD4, MIR708, FOXP3
